MOCO_RNA_motif - Enterobacteriales
Enterobacteriales, RegPrecise 3

Biological process: Molybdopterin biosynthesis
Effector: Molybdenum
Regulator family: RF01055
Regulator type: RNA regulatory element
Genomes: Salmonella typhimurium LT2 (5 genes); Yersinia pestis KIM (1 genes); Erwinia carotovora subsp. atroseptica SCRI1043 (5 genes); Photorhabdus luminescens subsp. laumondii TTO1 (4 genes); Klebsiella pneumoniae subsp. pneumoniae MGH 78578 (5 genes); Citrobacter koseri ATCC BAA-895 (5 genes); Serratia proteamaculans 568 (5 genes); Enterobacter sp. 638 (5 genes); Edwardsiella tarda EIB202 (4 genes); Escherichia coli str. K-12 substr. MG1655 (5 genes); Proteus mirabilis HI4320 (4 genes); Erwinia amylovora ATCC 49946 (5 genes)

Regulated gene orthologs, most conserved first:
- moaA (Molybdenum cofactor biosynthesis protein MoaA): 12 of 12 genomes (STM0802, y3023, ECA2817, plu1499, KPN_00810, CKO_02345, Spro_1320, Ent638_1273, ETAE_2347, b0781, PMI0610, EAM_1218)
- moaC (Molybdenum cofactor biosynthesis protein MoaC): 11 of 12 genomes (STM0804, ECA2815, plu1500, KPN_00812, CKO_02343, Spro_1322, Ent638_1275, ETAE_2346, b0783, PMI0611, EAM_1220)
- moaD (Molybdopterin synthase small subunit): 11 of 12 genomes (STM0805, ECA2814, plu1501, KPN_00813, CKO_02342, Spro_1323, Ent638_1276, ETAE_2345, b0784, PMI0612, EAM_1221)
- moaE (Molybdopterin synthase catalytic subunit): 11 of 12 genomes (STM0806, ECA2813, plu1502, KPN_00814, CKO_02341, Spro_1324, Ent638_1277, ETAE_2344, b0785, PMI0613, EAM_1222)
- moaB (Molybdenum cofactor biosynthesis protein MoaB): 8 of 12 genomes (STM0803, ECA2816, KPN_00811, CKO_02344, Spro_1321, Ent638_1274, b0782, EAM_1219)
